Possible Homo sapiens genes, matched automatically to the figure's text: LEO1, VPS72, RTF1, SAP30, RIC1, VPS36, VPS8, VPS18, VPS29

Caption: Functional genetic network as defined by the bioPIXIE tool (Myers et al. , http://pixie.princeton.edu/pixie) with genes in genetic interaction with PLA2 expression as input. Genes in genetic interaction with PLA2 expression are marked in gray. Components of the prefoldin, SWR1 and retromer complexes are circled with dashed, full and dotted lines, respectively
Paper: Genetic interactions between a phospholipase A2 and the Rim101 pathway components in S. cerevisiae reveal a role for this pathway in response to changes in membrane composition and shape. M. Mattiazzi, et al. Mol Genet Genomics. 2010 Jun;283(6):519-530. PMC2872012, F4
Pathway figure: Functional genetic network as defined by the bioPIXIE tool (Myers et al
